ZBTB11 (zinc finger and BTB domain containing 11)
Signalling relations curated in SPIKE. Organism: Homo sapiens.

Interacts with: SMAD7 (Y2H) [PMID 15231748]